MNXR195754: isobutyraldoxime O-methyltransferase

Reaction: S-adenosyl-L-homocysteine + 2-methylpropanal O-methyloxime + H(+) = S-adenosyl-L-methionine + 2-methylpropanal oxime
Mass and charge balanced.
Compounds:
- S-adenosyl-L-homocysteine (MNXM1102167; chebi:57856), C14H20N6O5S, charge 0, SMILES NC1=NC=NC2=C1N=CN2[C@@H]1O[C@H](CSCC[C@H]([NH3+])C(=O)[O-])[C@@H](O)[C@H]1O
- 2-methylpropanal O-methyloxime (MNXM1369481; chebi:16616), C5H11NO, charge 0, SMILES CON=CC(C)C
- H(+) (MNXM1; mnx:PROTON), H, charge 1, SMILES [H+]
- S-adenosyl-L-methionine (MNXM1363767; chebi:59789), C15H23N6O5S, charge 1, SMILES C[S+](CC[C@H]([NH3+])C(=O)[O-])C[C@H]1O[C@@H](N2C=NC3=C2N=CN=C3N)[C@H](O)[C@@H]1O
- 2-methylpropanal oxime (MNXM1368665; chebi:17502), C4H9NO, charge 0, SMILES CC(C)C=NO
EC numbers: 2.1.1.91 (isobutyraldoxime O-methyltransferase)

The same reaction in each source database:
- Rhea 10996: 2-methylpropanal oxime + S-adenosyl-L-methionine = 2-methylpropanal O-methyloxime + S-adenosyl-L-homocysteine + H(+)
